LCB3 (SGD:S000003670)
GO-CAM causal activity model. Organism: Saccharomyces cerevisiae S288C.

Annotated activities:
- LCB3 acts in sphingolipid biosynthetic process [author statement supported by traceable reference: PMID 10563329]
- LCB3 acts in calcium-mediated signaling [mutant phenotype: PMID 11278643]
- LCB3 has sphingosine-1-phosphate phosphatase activity [direct assay: PMID 9353337]
Other statements:
- LCB3 (located in endoplasmic reticulum) [high throughput direct assay: PMID 26928762]